EC 3.1.4.1: phosphodiesterase I (BRENDA) (part 9 of 11)
Reaction: [nucleotide]n + H2O = [nucleotide]m + Nucleotide

Source tissue (continued):
- root (rootlet); Hordeum vulgare [Wang 1993]
- RPMI-8226 cell; Homo sapiens [Khomenko 2016]
- S-180 cell; Mus musculus [Fukazawa 1988]
- salivary gland; Homo sapiens [Goldfine 2008]
- salivary gland (primary cell culture of submandibular salivary gland, co-localization of enzyme with an ecto-ATP diphosphohydrolase and an ecto-5'-nucleotidase); Rattus norvegicus [Henz 2007]
- SAOS-2 cell; Homo sapiens [Nadel 2014]
- seed; Lupinus luteus [Jakubowski 1983]
- seed (germinated); Hordeum vulgare [Deoda 2003]
- serum; Mus musculus, Homo sapiens [Belli 1993, Acosta Maldonado 2008]
- serum (umbilical cord blood serum); Homo sapiens [Sakura 1998]
- skeletal muscle (PC-1 is either overexpressed or overactive in muscle of insulin-resistant individuals both nondiabetic and diabetic); Homo sapiens [Goldfine 2008]
- smooth muscle; Rattus norvegicus [Cai 2011]
- spleen; Bos taurus [Rosemeyer 2002]
- spleen (dithiothreitol-sensitive); Mus musculus [Fukazawa 1985]
- spore; Bacillus subtilis [Felicioli 1972]
- THP-1 cell; Homo sapiens [Traini 2014]
- thymus (dithiothreitol-sensitive); Mus musculus [Fukazawa 1985]
- urine; Homo sapiens [Ito 1987]
- vas deferens; Homo sapiens [Goldfine 2008]
- vascular smooth muscle cell; Rattus norvegicus, Homo sapiens [Cai 2011, Bautista Nino 2015]
- venom; Bothrops atrox [Khan 2009]
- WEHI-231 cell; Mus musculus [Belli 1993]

Post-translational modification:
- glycoprotein; Homo sapiens [Luthje 1985, Goldfine 2008]
- glycoprotein (FS-44: bifunctional enzyme: cyclic-ribonucleotide phosphomutase-5'-phosphodiesterase, containing N-linked sugar chains, containing a beta-aspartyl-glycosylamine bond between innermost N-acetylglucosamine and asparagine residue); Aspergillus niger [Chohnan 1994]
- glycoprotein (NPP2, NPP3); Mammalia [Bollen 2000]
- glycoprotein (PC-1 is a class II transmembrane glycoprotein); Homo sapiens [Patel 2009]
- glycoprotein (PC-1, N-linked carbohydrates comprise about 15 kDa); Mus musculus [Belli 1993]
- glycoprotein (PC-1, N-linked carbohydrates comprise about 20 kDa); Mus musculus [Belli 1994]
- glycoprotein (PC-1, N-linked carbohydrates comprise about 30 kDa); Homo sapiens [Belli 1994]
- glycoprotein (PC-1, containing N-linked oligosaccharides); Mus musculus [Rebbe 1991]
- glycoprotein (PC-1, type-II trans-membrane glycoprotein); Mus musculus, Homo sapiens [Belli 1994]
- glycoprotein (SMPDL3A is an N-linked glycoprotein); Homo sapiens [Traini 2014]
- glycoprotein (both isozymes); Rattus norvegicus [Garcia-Nieto 2001]
- glycoprotein (contains approximately 21% carbohydrate); Bos taurus [Kelly 1975]
- phosphoprotein (gp115); Rattus norvegicus [Garcia-Nieto 2001]
- phosphoprotein (the N-terminal region is posttranslationally modified by phosphorylation of Ser81. Enzyme phosphorylation appears to be mediated by ATM (Ataxia telangiectasia mutated) and DNA-PK (DNA-dependent protein kinase) and is increased upon cellular treatment with camptothecin. Phosphorylation of Ser81 regulates hTdp1 targeting to sites of DNA damage and stabilizes its interaction with X-ray repair cross-complementing protein 1 (XRCC1) and/or DNA ligase III similar to how ATM-mediated phosphorylation of PNKP promotes its activity at DNA lesions); Homo sapiens [Comeaux 2014]
- poly(ADP-ribosyl)ation (the N-terminal region is posttranslationally modified by parylation, i.e. addition of polyadenosylribose units at an undefined site. Parylation of the enzyme stimulates Tdp1 translocation to sites of DNA damage, not only increases Tdp1 protein stability but also facilitates Tdp1 interaction/complex formation with XRCC1); Homo sapiens [Comeaux 2014]
- proteolytic modification (clear difference between N-terminal proteolytic processing schemes to form mature enzyme proteins of isozymes NPP1 and NPP3); Oryza sativa [Kaneko 2011]
- proteolytic modification (clear difference between N-terminal proteolytic processing schemes to form mature enzyme proteins of isozymes NPP1 and NPP3. NPP1 is matured to a 70-kDa protein by two-step proteolytic processing, proprotein processing occurs post-translationally in the ER-Golgi system, overview); Oryza sativa [Kaneko 2011]
- sumoylation (the N-terminal region is posttranslationally modified by sumoylation, i.e. addition of small ubiquitin-like protein to Lys111, the sumoylation may be involved in regulating Tdp1 recruitment to DNA lesions. The enzyme is conjugated to all three SUMO isoforms, SUMO-1, SUMO-2 and SUMO-3); Homo sapiens [Comeaux 2014]

Variants:
- Pde1c-/- and Pde4a-/- knockout mutants to examine the role of the PDEs in olfactory transduction. Pde1c-/- OSNs (olfactory sensory neuron cilia) show reduced sensitivity and attenuated adaptation to repeated stimulation, suggesting that PDE1C may be involved in regulating sensitivity and adaptation; Mus musculus [Cygnar 2009]
- construction of a series of N-terminal deletion constructs of LdTdp1 with a GFP fused at the C-terminus, expression in Leishmania donovani. This C-terminal deletion construct exhibits cytoplasmic distribution of green fluorescence; Leishmania donovani [Banerjee 2010]
- homozygous PiggyBac insertion, c03958, disrupts the 5'-UTR of gene gkt resulting in mutant flies that are defective in hydrolyzing 3'-DNA-tyrosyl residues. The phenotype iss rescued by neuronal expression of the enzyme TDP1; Drosophila melanogaster [Guo 2014]
- knocking down TDP1 in cells expressing a dominant negative form of PARP1 and co-silencing of TDP1 and the checkpoint control gene RAD17, overview; Homo sapiens [Perego 2011]
- loss-of-function AtTDP mutation , genomic structure of the tdp T-DNA insertion mutant, overview. The tdp Dwarf mutant is caused by reduced cell numbers, phenotype, overview; Arabidopsis thaliana [Lee 2010]
- mutation of the Msx2 DNA binding site, to prevent binding of Msx2 to this site, inhibits PC-1 promoter activity in FGF2 treated MC3T3E1(C4) calvarial pre-osteoblast cells; Homo sapiens [Li 2010]
- overexpression and suppression of the enzyme in HCT116 cells, increased alternariol-mediated rate of DNA strand breaks in TDP1-suppressed HCT116 cells; Homo sapiens [Fehr 2010]
- C25G (3fold decrease in ratio kcat/KM value); Arabidopsis thaliana [Spaeth 2007]
- C40G (50% decrease in ratio kcat/KM value); Arabidopsis thaliana [Spaeth 2007]
- C57A (mutant shows severely reduced activity towards p-nitrophenyl phenylphosphonate compared to the wild type enzyme); Rhizobium leguminosarum [Jonas 2008]
- C57S (mutant shows reduced activity towards p-nitrophenyl phenylphosphonate compared to the wild type enzyme); Rhizobium leguminosarum [Jonas 2008]
- D236A (strong decrease in KM value); Acetivibrio thermocellus [Keppetipola 2007]
- D236N (strong decrease in KM value); Acetivibrio thermocellus [Keppetipola 2007]
- D392E (transformation of metal specificity, mutant is a Mn2+-dependent phosphodiesterase/monoesterase); Acetivibrio thermocellus [Keppetipola 2007]
- D392N (transformation of metal and substrate specificity, mutant is a Mn2+-dependent phosphodiesterase); Acetivibrio thermocellus [Keppetipola 2007]
- E208A (33% increase in ratio kcat/KM value); Arabidopsis thaliana [Spaeth 2007]
- F51L (50% decrease in ratio kcat/KM value); Arabidopsis thaliana [Spaeth 2007]
- G62V (80% decrease in ratio kcat/KM value); Arabidopsis thaliana [Spaeth 2007]
- H182A (the mutant shows strongly reduced catalytic efficiency compared to the wild type enzyme, potentiates the cytotoxicity of the Hisgab mutants and induces a DNA topoisomerase 1-independent lethal phenotype in combination with the H432N mutant); Saccharomyces cerevisiae [Comeaux 2015]
- H182A/H432N (the mutant protein reveals a dramatic (210fold) reduction in catalytic activity compared to the wild type); Saccharomyces cerevisiae [Comeaux 2015]
- H182A/H432R (the mutant protein reveals a dramatic (more than 50%) reduction in catalytic activity compared to the wild type); Saccharomyces cerevisiae [Comeaux 2015]
- H182F (catalytically inactive); Saccharomyces cerevisiae [Comeaux 2015]
- H182F (catalytically inactive mutant, expression of this Tdp1H182F protein does not reveal an enhanced Topo1-dependent toxicity or an increased CPT sensitivity, suggesting that sequestering of the DNA-adduct does not hinder repair by alternative pathways); Saccharomyces cerevisiae [Comeaux 2014]
- H189A (transformation of metal and substrate specificity, mutant is a Mn2+-dependent phosphodiesterase); Acetivibrio thermocellus [Keppetipola 2007]
- H189D (transformation of metal and substrate specificity, mutant is a Mn2+-dependent phosphodiesterase. Strong stimulation of activity); Acetivibrio thermocellus [Keppetipola 2007]
- H189E (transformation of substrate specificity, mutant is a Mn2+/Ni2+-dependent phosphodiesterase); Acetivibrio thermocellus [Keppetipola 2007]
- H189Q (decrease in phosphodiesterase activity); Acetivibrio thermocellus [Keppetipola 2007]
- H218A (mutant shows reduced activity towards p-nitrophenyl phenylphosphonate compared to the wild type enzyme); Rhizobium leguminosarum [Jonas 2008]
- H263A (the enzyme mutant retains the ability to bind an apurinic/apyrimidinic site-containing DNA, but does not reveal endonuclease activity, it fails to hydrolyze the apurinic/apyrimidinic site); Homo sapiens [Lebedeva 2012]
- H263A (the mutant displays reduced in vitro catalytic activity compared to the wild type enzyme); Homo sapiens [Cuya 2016]
- H264A (strong stimulation of phosphodiesterase activity); Acetivibrio thermocellus [Keppetipola 2007]
- H264N (strong stimulation of phosphodiesterase activity); Acetivibrio thermocellus [Keppetipola 2007]
- H264Q (strong stimulation of phosphodiesterase activity); Acetivibrio thermocellus [Keppetipola 2007]
- H376D (transformation of metal specificity, mutant is a Mn2+-dependent phosphodiesterase/monoesterase); Acetivibrio thermocellus [Keppetipola 2007]
- H376N (transformation of metal specificity, mutant is a Mn2+-dependent phosphodiesterase/monoesterase); Acetivibrio thermocellus [Keppetipola 2007]
- H432N (the mutant shows strongly reduced catalytic efficiency compared to the wild type enzyme); Saccharomyces cerevisiae [Comeaux 2015]
- H432R (the mutant shows strongly reduced catalytic efficiency compared to the wild type enzyme); Saccharomyces cerevisiae [Comeaux 2015]
- H493N (the mutant displays reduced in vitro catalytic activity compared to the wild type enzyme); Homo sapiens [Cuya 2016]
- H493R (SCAN1, the enzyme mutant retains the ability to bind an apurinic/apyrimidinic site-containing DNA, but does not reveal endonuclease activity, it fails to hydrolyze the apurinic/apyrimidinic site); Homo sapiens [Lebedeva 2012]
- H493R (the mutant displays reduced in vitro catalytic activity compared to the wild type enzyme); Homo sapiens [Cuya 2016]
- H76A (mutant with severely reduced nuclease activity); Bacillus subtilis [Deikus 2008]
- K121Q (the mutation does not reveal evidence for association with type 2 diabetic end-stage renal disease in African-Americans); Homo sapiens [Keene 2008]
- K121Q (the mutation is closely associated with insulin resistance, type 2 diabetes mellitus, and cardio- and nephrovascular diseases, the product of this polymorphism has a 2-3fold increased binding affinity for the insulin receptor and is more potent than the wild type PC-1 protein); Homo sapiens [Goldfine 2008]
- K121Q (the polymorphism in the ectonucleotide pyrophosphatase/phosphodiesterase-1 gene is associated with insulin resistance, obesity, and hepatitis C viremia and core antigen levels in chronic hepatitis C virus carriers); Homo sapiens [Takahama 2008]
- K337A (mutant shows reduced activity towards p-nitrophenyl phenylphosphonate compared to the wild type enzyme); Rhizobium leguminosarum [Jonas 2008]
- N78A (mutant shows reduced activity towards p-nitrophenyl phenylphosphonate compared to the wild type enzyme); Rhizobium leguminosarum [Jonas 2008]
- P178A (65% increase in ratio kcat/KM value); Arabidopsis thaliana [Spaeth 2007]
- P64A (75% decrease in ratio kcat/KM value); Arabidopsis thaliana [Spaeth 2007]
- Q13A (mutant shows increased activity towards p-nitrophenyl phenylphosphonate compared to the wild type enzyme); Rhizobium leguminosarum [Jonas 2008]
- R237A (strong stimulation of phosphodiesterase activity); Acetivibrio thermocellus [Keppetipola 2007]
- R237E (strong stimulation of phosphodiesterase activity); Acetivibrio thermocellus [Keppetipola 2007]
- R252G (40fold increase in ratio kcat/KM value); Arabidopsis thaliana [Spaeth 2007]
- T107A (mutant shows reduced activity towards p-nitrophenyl phenylphosphonate compared to the wild type enzyme); Rhizobium leguminosarum [Jonas 2008]
- Y105A (mutant shows reduced activity towards p-nitrophenyl phenylphosphonate compared to the wild type enzyme); Rhizobium leguminosarum [Jonas 2008]

Subunits:
- artificial molecule bearing a catalytic site and a regulatory bipyridine site; synthetic construct [Takebayashi 2004]
- consists of a short N-terminal intracellular domain, a single transmembrane domain, two somatomedin-B-like domains, a catalytic domain and a C-terminal nuclease-like domain, overview; Mammalia [Bollen 2000]
- the enzyme is composed of two domains related by a pseudo-twofold axis of symmetry. Each domain contributes a histidine and a lysine residue to form an active site that is centrally located at the symmetry axis; Homo sapiens [Nguyen 2012]
- x * 115000, gp115, and x * 110000 + x * 120000, gp120/gp110; Rattus norvegicus [Garcia-Nieto 2001]
- x * 125000, SDS-PAGE; Homo sapiens [Maruyama 1993b]
- x * 52000-54000, SDS-PAGE, x * 51260, sequence calculation, x * 45000, about, deglycosylated recombinant enzyme, SDS-PAGE; Homo sapiens [Traini 2014]
- x * 62000, about, SDS-PAGE; Mus musculus [Traini 2014]
- x * 66000 + x * 45000 + x * 16000, enzyme has a complex structure, which is composed of subunits of different size, stoichiometry of the complex is still uncertain, SDS-PAGE; Homo sapiens [Luthje 1985]
- x * 68000, calculated from amino acid sequence; Saccharomyces cerevisiae [Rechkunova 2015]
- x * 70000, SDS-PAGE; Homo sapiens [Cuya 2016]
- x * 70000, mature isozyme NPP1, SDS-PAGE; Oryza sativa [Kaneko 2011]
- dimer (2 * 115000, PC-1, SDS-PAGE); Mus musculus [Belli 1993, Rebbe 1991]
- dimer (2 * 120000, PC-1, homodimer, SDS-PAGE); Mus musculus [Belli 1994]
- dimer (2 * 130000, PC-1, homodimer, SDS-PAGE); Homo sapiens [Belli 1994]
- dimer (2 * ?, identical dimer); Bos taurus [Kelly 1977]
- dimer (52000 + 34000 + 16000, PDE might be a dimer with two 52000 subunits, or a heterologous trimer composed of 52000, 34000 and 16000 subunits, in the former case, one of the subunits is nicked and produced the 34000 + 16000 subunits, SDS-PAGE); Hordeum vulgare [Wang 1993]
- dimer (NPP1, NPP2, NPP3, disulfide-linked homodimers, overview); Mammalia [Bollen 2000]
- homodimer (x-ray crystallography); Homo sapiens [Goldfine 2008]
- monomer (1 * 125000, calf, SDS-PAGE); Bos taurus [Maruyama 1993a]
- monomer (1 * 56000, SDS-PAGE); Lupinus luteus [Jakubowski 1983]
- monomer (1 * 62000, FS-44 : bifunctional enzyme: cyclic-ribonucleotide phosphomutase-5'-phosphodiesterase, SDS-PAGE); Aspergillus niger [Chohnan 1994]
- monomer (crystallization); Methanocaldococcus jannaschii [Chen 2004]
- tetramer (crystallitazion data); Escherichia coli [Miller 2007]
- tetramer (dimer of dimers in solution, X-ray crystallography); Rhizobium leguminosarum [Jonas 2008]
- tetramer (x * 118000 + x * 128000, PC-1, SDS-PAGE); Rattus norvegicus [Uriarte 1995]
- trimer (52000 + 34000 + 16000, PDE might be a dimer with two 52000 subunits, or a heterologous trimer composed of 52000, 34000 and 16000 subunits, in the former case, one of the subunits is nicked and produced the 34000 + 16000 subunits, SDS-PAGE); Hordeum vulgare [Wang 1993]

Molecular weight:
- molecular mass of secreted SMPDL3A is tissue and/or species dependent; Homo sapiens, Mus musculus [Traini 2014]
- molecular weight higher than 100000; Beta vulgaris, Hordeum vulgare, Daucus carota [Wilson 1975]
- 100000 Da (gel filtration and PAGE); Hordeum vulgare [Wang 1993]
- 108000 Da (gel filtration); Bos taurus [Kelly 1975]
- 110000 Da (gel filtration); Beta vulgaris [Lerch 1972]
- 110000 Da (x * 115000, gp115, and x * 110000 + x * 120000, gp120/gp110); Rattus norvegicus [Garcia-Nieto 2001]
- 115000 Da (2 * 115000, PC-1, SDS-PAGE); Mus musculus [Belli 1993, Rebbe 1991]
- 115000 Da (x * 115000, gp115, and x * 110000 + x * 120000, gp120/gp110); Rattus norvegicus [Garcia-Nieto 2001]
- 118000 Da (x * 118000 + x * 128000, PC-1, SDS-PAGE); Rattus norvegicus [Uriarte 1995]
- 120000 Da (2 * 120000, PC-1, homodimer, SDS-PAGE); Mus musculus [Belli 1994]
- 120000 Da (x * 115000, gp115, and x * 110000 + x * 120000, gp120/gp110); Rattus norvegicus [Garcia-Nieto 2001]
- 125000 Da (calf, gel filtration); Bos taurus [Maruyama 1993a]
- 125000 Da (x * 125000, SDS-PAGE); Homo sapiens [Maruyama 1993b]
- 128000 Da (fetal, gel filtration); Homo sapiens [Sakura 1998]
- 128000 Da (x * 118000 + x * 128000, PC-1, SDS-PAGE); Rattus norvegicus [Uriarte 1995]
- 130000 Da (2 * 130000, PC-1, homodimer, SDS-PAGE); Homo sapiens [Belli 1994]
- 140000 Da (liver, gel filtration); Mus musculus [Fukazawa 1985]
- 16000 Da (x * 66000 + x * 45000 + x * 16000, enzyme has a complex structure, which is composed of subunits of different size, stoichiometry of the complex is still uncertain, SDS-PAGE); Homo sapiens [Luthje 1985]
- 190000 Da (gel filtration); Homo sapiens [Ito 1987]
- 220000 Da (PC-1, SDS-PAGE); Mus musculus [Rebbe 1991]
- 230000 Da (PC-1, SDS-PAGE without reduction); Mus musculus [Belli 1993]
- 230000 Da (gel filtration); Homo sapiens [Luthje 1985]
- 230000-260000 Da; Homo sapiens [Goldfine 2008]
- 240000 Da (PC-1, SDS-PAGE without reduction); Mus musculus [Belli 1994]
- 260000 Da (PC-1, SDS-PAGE without reduction); Homo sapiens [Belli 1994]
- 430000 Da (gel filtration); Homo sapiens [Maruyama 1993b]
- 45000 Da (x * 52000-54000, SDS-PAGE, x * 51260, sequence calculation, x * 45000, about, deglycosylated recombinant enzyme, SDS-PAGE); Homo sapiens [Traini 2014]
- 45000 Da (x * 66000 + x * 45000 + x * 16000, enzyme has a complex structure, which is composed of subunits of different size, stoichiometry of the complex is still uncertain, SDS-PAGE); Homo sapiens [Luthje 1985]
- 45300 Da (gel filtration); Physarum polycephalum [Robinson 1986]
- 500000 Da (PC-1, gel filtration); Rattus norvegicus [Uriarte 1995]
- 51260 Da (x * 52000-54000, SDS-PAGE, x * 51260, sequence calculation, x * 45000, about, deglycosylated recombinant enzyme, SDS-PAGE); Homo sapiens [Traini 2014]
- 52000 Da (52000 + 34000 + 16000, PDE might be a dimer with two 52000 subunits, or a heterologous trimer composed of 52000, 34000 and 16000 subunits, in the former case, one of the subunits is nicked and produced the 34000 + 16000 subunits, SDS-PAGE); Hordeum vulgare [Wang 1993]
- 53000 Da (gel filtration); Flammulina velutipes [Kurosawa 1984]
- 56000 Da (1 * 56000, SDS-PAGE); Lupinus luteus [Jakubowski 1983]
- 62000 Da (FS-44: bifunctional enzyme: cyclic-ribonucleotide phosphomutase-5'-phosphodiesterase, gel filtration and SDS-PAGE); Aspergillus niger [Chohnan 1994]
- 62000 Da (x * 62000, about, SDS-PAGE); Mus musculus [Traini 2014]
- 65000 Da (gel filtration); Lupinus luteus [Jakubowski 1983]
- 66000 Da (x * 66000 + x * 45000 + x * 16000, enzyme has a complex structure, which is composed of subunits of different size, stoichiometry of the complex is still uncertain, SDS-PAGE); Homo sapiens [Luthje 1985]
- 67000 Da (tumor cell line, N-ethylmaleimide-sensitive, gel filtration and SDS-PAGE); Mus musculus [Fukazawa 1988]
- 70000 Da (x * 70000, mature isozyme NPP1, SDS-PAGE); Oryza sativa [Kaneko 2011]
- 79400 Da (gel filtration); Escherichia coli [Miller 2007]
- 80000 Da (Western blot analysis of PDE 1A, 1B, and 1C to determine which phosphodiesterase isoform is involved in inhibition of renin release. In conclusion isoform 1C is expressed in isolated JG cells); Mus musculus [Ortiz-Capisano 2009]
- 98000-115000 Da (gel filtration); Daucus carota [Harvey 1970]

References:
[Sakura 1998] Sakura, H.; Nagashima, S.; Nakashima, A.; Maeda, M. Characterization of fetal serum 5'-nucleotide phosphodiesterase: A novel function as a platelet aggregation inhibitor in fetal circulation (1998), Thromb. Res., 91, 83-89.
[Fukazawa 1988] Fukazawa, H.; Nishimura, T.; Tanaka, N.; Suzuki, H. 5'-Nucleotide phosphodiesterase and alkaline phosphatase in tumor cells: evidence for existence of novel species in the cytosol (1988), Biochim. Biophys. Acta, 966, 99-106.
[Fukazawa 1985] Fukazawa, H.; Suzuki, H.; Tanaka, N. A novel tumor-associated molecular species of 5'-nucleotide phosphodiesterase (1985), Biochem. Biophys. Res. Commun., 130, 1072-1077.
[Ito 1987] Ito, K.; Yamamoto, T.; Minamiura, N. Phosphodiesterase I in human urine: purification and characterization of the enzyme (1987), J. Biochem., 102, 359-367.
[Robinson 1986] Robinson, A.K.; Barnes, L.D. Three diadenosine 5',5'''-P1,P4-tetraphosphate hydrolytic enzymes from Physarum polycephalum with differential effects by calcium: a specific dinucleoside polyphosphate pyrophosphohydrolase, a nucleotide pyrophosphatase, and a phosphodiesterase (1986), Arch. Biochem. Biophys., 248, 502-515.
[Jakubowski 1983] Jakubowski, H.; Guranowski, A. Enzymes hydrolyzing ApppA and/or AppppA in higher plants. Purification and some properties of diadenosine triphosphatase, diadenosine tetraphosphatase, and phosphodiesterase from yellow lupin (Lupinus luteus) seeds (1983), J. Biol. Chem., 258, 9982-9989.
[Felicioli 1972] Felicioli, R.A.; Ipata, P.L.; Senesi, S.; Falcone, G. Characterization of the specificity of intracellular phosphodiesterases in Bacillus subtilis (1972), Biochim. Biophys. Acta, 276, 584-587.
[Lerch 1972] Lerch, B.; Wolf, G. Isolation of phosphodiesterase from sugar beet leaves (1972), Biochim. Biophys. Acta, 258, 206-218.
[Harvey 1970] Harvey, C.L.; Olson, K.C.; Wright, R. Further purification and properties of phosphodiesterase from the carrot (1970), Biochemistry, 9, 921-925.
[Wang 1993] Wang, A.Y.; Juang, R.H.; Chang, C.T.; Sung, H.Y. Purification and characterization of 5'-phosphodiesterase from barley rootlets (1993), Biochem. Mol. Biol. Int., 29, 1095-1102.
[Maruyama 1993a] Maruyama, E.; Iwamatsu, A.; Takashima, S. Purification and amino acid microsequencing of alkaline phosphodiesterase I from calf kidney (1993), Biochem. Mol. Biol. Int., 29, 579-586.
[Maruyama 1993b] Maruyama, E.; Takashima, S. Characterization of over-expressed alkaline phosphodiesterase I in tumor-derived fibroblasts from patients with neurofibromatosis (1993), Cell Biochem. Funct., 11, 271-277.
[Chohnan 1994] Chohnan, S.; Nagata, T.; Midorikawa, Y. Purification and characterization of a novel bifunctional enzyme, cyclic-ribonucleotide phosphomutase-5'-phosphodiesterase, from Aspergillus niger (1994), Biosci. Biotechnol. Biochem., 58, 250-255.
[Belli 1993] Belli, S.I.; van Driel, I.R.; Goding, J.W. Identification and characterization of a soluble form of the plasma cell membrane glycoprotein PC-1 (5'-nucleotide phosphodiesterase) (1993), Eur. J. Biochem., 217, 421-428.
[Belli 1994] Belli, S.I.; Goding, J.W. Biochemical characterization of human PC-1, an enzyme possessing alkaline phosphodiesterase I and nucleotide pyrophosphatase activities (1994), Eur. J. Biochem., 226, 433-443.
[Uriarte 1995] Uriarte, M.; Stalmans, W.; Hickman, S.; Bollen, M. Regulation of purified hepatic PC-1 (phosphodiesterase-I/nucleotide pyrophosphatase) by threonine auto(de)phosphorylation and by binding of acidic fibroblast growth factor (1995), Biochem. J., 306, 271-277.
[Rebbe 1991] Rebbe, N.F.; Tong, B.D.; Finley, E.M.; Hickman, S. Identification of nucleotide pyrophosphatase/alkaline phosphodiesterase I activity associated with the mouse plasma cell differentiation antigen PC-1 (1991), Proc. Natl. Acad. Sci. USA, 88, 5192-5196.
[Luthje 1985] Luthje, J.; Ogilvie, A. Catabolism of Ap3A and Ap4A in human plasma. Purification and characterization of a glycoprotein complex with 5'-nucleotide phosphodiesterase activity (1985), Eur. J. Biochem., 149, 119-127.
[Kelly 1975] Kelly, S.J.; Dardinger, D.E.; Butler, L.G. Hydrolysis of phosphonate esters catalyzed by 5'nucleotide phosphodiesterase (1975), Biochemistry, 14, 4983-4988.
[Kelly 1977] Kelly, S.J.; Butler, L.G. Enzymic hydrolysis of phosphonate esters. Reaction mechanism of intestinal 5'-nucleotide phosphodiesterase (1977), Biochemistry, 16, 1102-1104.
[Wilson 1975] Wilson, C.M. Plant nucleases (1975), Annu. Rev. Plant Physiol., 26, 187-208.
[Kurosawa 1984] Kurosawa, S.i.; Hayashi, M.; Ishizawa, H. Purification and properties of alkaline phosphodiesterase from the fruit body of Flammulina velutipes (1984), Agric. Biol. Chem., 48, 299-305.
[Rosemeyer 2002] Rosemeyer, H.; Ramzaeva, N.; Becker, E.M.; Feiling, E.; Seela, F. Oligonucleotides incorporating 7-(aminoalkynyl)-7-deaza-2'-deoxyguanosines: duplex stability and phosphodiester hydrolysis by exonucleases (2002), Bioconjug. Chem., 13, 1274-1285.
[Deoda 2003] Deoda, A.J.; Singhal, R.S. 5'-Phosphodiesterase (5'-PDE) from germinated barley for hydrolysis of RNA to produce flavour nucleotides (2003), Biores. Technol., 88, 245-250.
[Takebayashi 2004] Takebayashi, S.; Ikeda, M.; Takeuchi, M.; Shinkai, S. Metal ion induced allosteric transition in the catalytic activity of an artificial phosphodiesterase (2004), Chem. Commun. (Camb.), 2004, 420-421.
[Bollen 2000] Bollen, M.; Gijsbers, R.; Ceulemans, H.; Stalmans, W.; Stefan, C. Nucleotide pyrophosphatases/phosphodiesterases on the move (2000), Crit. Rev. Biochem. Mol. Biol., 35, 393-432.
[Garcia-Nieto 2001] Garcia-Nieto, R.M.; Jose, E.S.; Martin-Nieto, J.; Villalobo, A. Characterization of a new plasma membrane-associated ecto-5'-phosphodiesterase/nucleotide-pyrophosphatase from rat hepatocarcinoma AS-30D cells (2001), J. Physiol. Biochem., 57, 31-40.
[Chen 2004] Chen, S.; Yakunin, A.F.; Kuznetsova, E.; Busso, D.; Pufan, R.; Proudfoot, M.; Kim, R.; Kim, S.H. Structural and Functional Characterization of a Novel Phosphodiesterase from Methanococcus jannaschii (2004), J. Biol. Chem., 279, 31854-31862.
[Henz 2007] Henz, S.L.; Fuerstenau, C.R.; Chiarelli, R.A.; Sarkis, J.J. Kinetic and biochemical characterization of an ecto-nucleotide pyrophosphatase/phosphodiesterase (EC 3.1.4.1) in cells cultured from submandibular salivary glands of rats (2007), Arch. Oral Biol., 52, 916-923.
[Spaeth 2007] Spaeth, B.; Settele, F.; Schilling, O.; DAngelo, I.; Vogel, A.; Feldmann, I.; Meyer-Klaucke, W.; Marchfelder, A. Metal requirements and phosphodiesterase activity of tRNase Z enzymes (2007), Biochemistry, 46, 14742-14750.
[Acosta Maldonado 2008] Acosta Maldonado, P.; de Carvalho Correa, M.; Vargas Becker, L.; Flores, C.; Beatriz Moretto, M.; Morsch, V.; Chitolina Schetinger, M.R. Ectonucleotide pyrophosphatase/phosphodiesterase (E-NPP) and adenosine Ddaminase (ADA) activities in patients with uterine cervix neoplasia (2008), Clin. Biochem., 46, 400-406.
[Keppetipola 2007] Keppetipola, N.; Shuman, S. Characterization of the 2,3 cyclic phosphodiesterase activities of Clostridium thermocellum polynucleotide kinase-phosphatase and bacteriophage lambda phosphatase (2007), Nucleic Acids Res., 35, 7721-7732.
[Miller 2007] Miller, D.J.; Shuvalova, L.; Evdokimova, E.; Savchenko, A.; Yakunin, A.F.; Anderson, W.F. Structural and biochemical characterization of a novel Mn2+-dependent phosphodiesterase encoded by the yfcE gene (2007), Protein Sci., 16, 1338-1348.
[Keene 2008] Keene, K.L.; Mychaleckyj, J.C.; Smith, S.G.; Leak, T.S.; Perlegas, P.S.; Langefeld, C.D.; Freedman, B.I.; Rich, S.S.; Bowden, D.W.; Sale, M.M. Association of the distal region of the ectonucleotide pyrophosphatase/phosphodiesterase 1 gene with type 2 diabetes in an African-American population enriched for nephropathy (2008), Diabetes, 57, 1057-1062.
[Goldfine 2008] Goldfine, I.D.; Maddux, B.A.; Youngren, J.F.; Reaven, G.; Accili, D.; Trischitta, V.; Vigneri, R.; Frittitta, L. The role of membrane glycoprotein plasma cell antigen 1/ectonucleotide pyrophosphatase phosphodiesterase 1 in the pathogenesis of insulin resistance and related abnormalities (2008), Endocr. Rev., 29, 62-75.
[Deikus 2008] Deikus, G.; Condon, C.; Bechhofer, D.H. Role of Bacillus subtilis RNase J1 endonuclease and 5'-exonuclease activities in trp leader RNA turnover (2008), J. Biol. Chem., 283, 17158-17167.
[Takahama 2008] Takahama, Y.; Uto, H.; Kanmura, S.; Oketani, M.; Ido, A.; Kusumoto, K.; Hasuike, S.; Nagata, K.; Hayashi, K.; Stuver, S.; Okayama, A.; Tsubouchi, H. Association of a genetic polymorphism in ectonucleotide pyrophosphatase/phosphodiesterase 1 with hepatitis C virus infection and hepatitis C virus core antigen levels in subjects in a hyperendemic area of Japan (2008), J. Gastroenterol., 43, 942-950.
[Jonas 2008] Jonas, S.; van Loo, B.; Hyvoenen, M.; Hollfelder, F. A new member of the alkaline phosphatase superfamily with a formylglycine nucleophile: structural and kinetic characterisation of a phosphonate monoester hydrolase/phosphodiesterase from Rhizobium leguminosarum (2008), J. Mol. Biol., 384, 120-136.
[Patel 2009] Patel, S.D.; Habeski, W.M.; Cheng, A.C.; de la Cruz, E.; Loh, C.; Kablaoui, N.M. Quinazolin-4-piperidin-4-methyl sulfamide PC-1 inhibitors: alleviating hERG interactions through structure based design (2009), Bioorg. Med. Chem. Lett., 19, 3339-3343.
[Li 2010] Li, Y.; Liu, J.; Hudson, M.; Kim, S.; Hatch, N.E. FGF2 promotes Msx2 stimulated PC-1 expression via Frs2/MAPK signaling (2010), J. Cell. Biochem., 111, 1346-1358.
[Ortiz-Capisano 2009] Ortiz-Capisano, M.C.; Liao, T.D.; Ortiz, P.A.; Beierwaltes, W.H. Calcium-dependent phosphodiesterase 1C inhibits renin release from isolated juxtaglomerular cells (2009), Am. J. Physiol. Regul. Integr. Comp. Physiol., 297, R1469-R1476.
[Khan 2009] Khan, K.M.; Fatima, N.; Rasheed, M.; Jalil, S.; Ambreen, N.; Perveen, S.; Choudhary, M.I. 1,3,4-Oxadiazole-2(3H)-thione and its analogues: a new class of non-competitive nucleotide pyrophosphatases/phosphodiesterases 1 inhibitors (2009), Bioorg. Med. Chem., 17, 7816-7822.
[Cygnar 2009] Cygnar, K.D.; Zhao, H. Phosphodiesterase 1C is dispensable for rapid response termination of olfactory sensory neurons (2009), Nat. Neurosci., 12, 454-462.
[Cai 2011] Cai, Y.; Miller, C.L.; Nagel, D.J.; Jeon, K.I.; Lim, S.; Gao, P.; Knight, P.A.; Yan, C. Cyclic nucleotide phosphodiesterase 1 regulates lysosome-dependent type I collagen protein degradation in vascular smooth muscle cells (2011), Arterioscler. Thromb. Vasc. Biol., 31, 616-623.
[Perego 2011] Perego, P.; Cossa, G.; Tinelli, S.; Corna, E.; Carenini, N.; Gatti, L.; De Cesare, M.; Ciusani, E.; Zunino, F.; Luison, E.; Canevari, S.; Zaffaroni, N.; Beretta, G.L. Role of tyrosyl-DNA phosphodiesterase 1 and inter-players in regulation of tumor cell sensitivity to topoisomerase I inhibition (2011), Biochem. Pharmacol., 83, 27-36.
[Banerjee 2010] Banerjee, B.; Roy, A.; Sen, N.; Majumder, H.K. A tyrosyl DNA phosphodiesterase 1 from kinetoplastid parasite Leishmania donovani (LdTdp1) capable of removing topo I-DNA covalent complexes (2010), Mol. Microbiol., 78, 119-137.
[Fehr 2010] Fehr, M.; Baechler, S.; Kropat, C.; Mielke, C.; Boege, F.; Pahlke, G.; Marko, D. Repair of DNA damage induced by the mycotoxin alternariol involves tyrosyl-DNA phosphodiesterase 1 (2010), Mycotoxin Res., 26, 247-256.
[Kaneko 2011] Kaneko, K.; Yamada, C.; Yanagida, A.; Koshu, T.; Umezawa, Y.; Itoh, K.; Hori, H.; Mitsui, T. Differential localizations and functions of rice nucleotide pyrophosphatase/phosphodiesterase isozymes 1 and 3 (2011), Plant Biotechnol., 28, 69-76.
[Lee 2010] Lee, S.Y.; Kim, H.; Hwang, H.J.; Jeong, Y.M.; Na, S.H.; Woo, J.C.; Kim, S.G. Identification of tyrosyl-DNA phosphodiesterase as a novel DNA damage repair enzyme in Arabidopsis (2010), Plant Physiol., 154, 1460-1469.
[Lebedeva 2012] Lebedeva, N.A.; Rechkunova, N.I.; El-Khamisy, S.F.; Lavrik, O.I. Tyrosyl-DNA phosphodiesterase 1 initiates repair of apurinic/apyrimidinic sites (2012), Biochimie, 94, 1749-1753.
[Comeaux 2014] Comeaux, E.Q.; van Waardenburg, R.C. Tyrosyl-DNA phosphodiesterase I resolves both naturally and chemically induced DNA adducts and its potential as a therapeutic target (2014), Drug Metab. Rev., 46, 494-507.
[Traini 2014] Traini, M.; Quinn, C.M.; Sandoval, C.; Johansson, E.; Schroder, K.; Kockx, M.; Meikle, P.J.; Jessup, W.; Kritharides, L. Sphingomyelin phosphodiesterase-like 3A (SMPDL3A) is a novel nucleotide phosphodiesterase regulated by cholesterol in human macrophages (2014), J. Biol. Chem., 289, 32895-32913.
[Nguyen 2012] Nguyen, T.X.; Morrell, A.; Conda-Sheridan, M.; Marchand, C.; Agama, K.; Bermingham, A.; Bermingam, A.; Stephen, A.G.; Chergui, A.; Naumova, A.; Fisher, R.; OKeefe, B.R.; Pommier, Y.; Cushman, M. Synthesis and biological evaluation of the first dual tyrosyl-DNA phosphodiesterase I (Tdp1)-topoisomerase I (Top1) inhibitors (2012), J. Med. Chem., 55, 4457-4478.
[Nadel 2014] Nadel, Y.; Lecka, J.; Gilad, Y.; Ben-David, G.; Foerster, D.; Reiser, G.; Kenigsberg, S.; Camden, J.; Weisman, G.A.; Senderowitz, H.; Sevigny, J.; Fischer, B. Highly potent and selective ectonucleotide pyrophosphatase/phosphodiesterase I inhibitors based on an adenosine 5-(alpha or gamma)-thio-(alpha,beta- or beta,gamma)-methylenetriphosphate scaffold (2014), J. Med. Chem., 57, 4677-4691.
[Guo 2014] Guo, D.; Dexheimer, T.S.; Pommier, Y.; Nash, H.A. Neuroprotection and repair of 3-blocking DNA ends by glaikit (gkt) encoding Drosophila tyrosyl-DNA phosphodiesterase 1 (TDP1) (2014), Proc. Natl. Acad. Sci. USA, 111, 15816-15820.
[Khomenko 2016] Khomenko, T.; Zakharenko, A.; Odarchenko, T.; Arabshahi, H.J.; Sannikova, V.; Zakharova, O.; Korchagina, D.; Reynisson, J.; Volcho, K.; Salakhutdinov, N.; Lavrik, O. New inhibitors of tyrosyl-DNA phosphodiesterase I (Tdp 1) combining 7-hydroxycoumarin and monoterpenoid moieties (2016), Bioorg. Med. Chem., 24, 5573-5581 .
[Bautista Nino 2015] Bautista Nino, P.K.; Durik, M.; Danser, A.H.; de Vries, R.; Musterd-Bhaggoe, U.M.; Meima, M.E.; Kavousi, M.; Ghanbari, M.; Hoeijmakers, J.H.; O'Donnell, C.J.; Franceschini, N.; Janssen, G.M.; De Mey, J.G.; Liu, Y.; Shanahan, C.M.; Franco, O.H.; Dehghan, A.; Roks, A.J. Phosphodiesterase 1 regulation is a key mechanism in vascular aging (2015), Clin. Sci., 129, 1061-1075 .
[Comeaux 2015] Comeaux, E.Q.; Cuya, S.M.; Kojima, K.; Jafari, N.; Wanzeck, K.C.; Mobley, J.A.; Bjornsti, M.A.; van Waardenburg, R.C. Tyrosyl-DNA phosphodiesterase I catalytic mutants reveal an alternative nucleophile that can catalyze substrate cleavage (2015), J. Biol. Chem., 290, 6203-6214 .
[Cuya 2016] Cuya, S.M.; Comeaux, E.Q.; Wanzeck, K.; Yoon, K.J.; van Waardenburg, R.C. Dysregulated human tyrosyl-DNA phosphodiesterase I acts as cellular toxin (2016), Oncotarget, 7, 86660-86674 .
[Rechkunova 2015] Rechkunova, N.; Lebedeva, N.; Lavrik, O. Tyrosyl-DNA phosphodiesterase 1 is a new player in repair of apurinic/apyrimidinic sites (2015), Russ. J. Bioorg. Chem., 41, 474-480 .